# fbaB

Organism: Escherichia coli K-12 MG1655
Source: RegulonDB 14.5
Location: 2177512-2178564, reverse strand
Promoter sequences: the transcription start is the capital letter

Genes in order:
1. fbaB (b2097): fructose-bisphosphate aldolase class I

Transcription units:
- fbaB, from promoter fbaBp (sigma38), start -103 from fbaB, sequence gcgctaacattttttctgatgaatcgagccaacagaaaacgctgaaaaaacatccaaaagAtggaaaaactcgcccgtaac; activated by ppGpp; repressed by Cra. Weak evidence.
